# D-xylose 1-dehydrogenase (NADP+, D-xylono-1,4-lactone-forming)
EC 1.1.1.424
Class: Oxidoreductases > Acting on the CH-OH group of donors > With NAD+ or NADP+ as acceptor
Systematic name: D-xylose:NADP+ 1-oxidoreductase (D-xylono-1,4-lactone-forming)
Also called: xacA (gene name); xdh (gene name)

## Reaction
D-xylose + NADP+ = D-xylono-1,4-lactone + NADPH + H+

## Reactions in KEGG
D-Xylose + NADP+ <=> D-Xylono-1,4-lactone + NADPH + H+ (R12643)

## Substrates
D-xylose; NADP+

## Products
D-xylono-1,4-lactone; NADPH; H+

## Pathways
Pentose and glucuronate interconversions (map00040)
Metabolic pathways (map01100)

## Comment
The enzyme, which participates in the degradation of D-xylose, has been characterized from several halophilic archaeal species. cf. EC 1.1.1.179, D-xylose 1-dehydrogenase (NADP+, D-xylono-1,5-lactone-forming).

## Orthologs
D-xylose 1-dehydrogenase (NADP+, D-xylono-1,4-lactone-forming) (xacA, K24442)

## History
EC 1.1.1.424 created 2020

## References
Johnsen U and Schonheit P. Novel xylose dehydrogenase in the halophilic archaeon Haloarcula marismortui. J Bacteriol 186:6198-207 (2004) PMID:15342590
Johnsen U et al. D-xylose degradation pathway in the halophilic archaeon Haloferax volcanii. J Biol Chem 284:27290-303 (2009) PMID:19584053
Sutter JM et al. Characterization of a pentonolactonase involved in D-xylose and L-arabinose catabolism in the haloarchaeon Haloferax volcanii. FEMS Microbiol Lett 364:3898818 (2017) PMID:28854683
